Reaction: glutathione:dehydroascorbate oxidoreductase
KEGG reaction R01108

## Equation
Dehydroascorbate + 2 Glutathione <=> Glutathione disulfide + Ascorbate

## Compounds
- Glutathione (C00051, C10H17N3O6S)
- Ascorbate (C00072, C6H8O6)
- Glutathione disulfide (C00127, C20H32N6O12S2)
- Dehydroascorbate (C05422, C6H6O6)

## Substrate-product pairs
- Glutathione / Glutathione disulfide (RC00011)
- Ascorbate / Dehydroascorbate (RC00092)

## Pathways
- Ascorbate and aldarate metabolism (map00053)
- Glutathione metabolism (map00480)
- Metabolic pathways (map01100)

## Enzymes
- glutathione dehydrogenase (ascorbate) (EC 1.8.5.1)

## Orthologs
- glutathione dehydrogenase/transferase (DHAR, K21888): Arabidopsis AT1G19550, DHAR1, DHAR2, DHAR3

## Cross-references
- RHEA: 24427
